Hexestrol
Chrysemys picta, Comparative Toxicogenomics Database, MeSH D006589

Interactions in context:
- afimoxifene inhibits the reaction [Hexestrol binds to and results in increased activity of ESR1 protein] (PMID 33049310)
- Hexestrol binds to and results in increased activity of ESR1 protein (PMID 33049310)
